PRPS1 (phosphoribosyl pyrophosphate synthetase 1)
Signalling relations curated in SPIKE. Organism: Homo sapiens.

- Interacts with: SPG21 (IP) [PMID 16189514]; GORASP2 (IP) [PMID 16189514, 16713569]; PRPS1 (Y2H) [PMID 16189514]; PRPS1 (Y2H) [PMID 16189514]; PRPSAP1 (IP) [PMID 16189514]